Iars2 (MGI:MGI:1919586)
GO-CAM causal activity model. Organism: Mus musculus.

Other statements:
- Iars2 (located in mitochondrion (part of brain)) [high throughput direct assay: PMID 14651853]
- Iars2 (located in mitochondrion (part of heart)) [high throughput direct assay: PMID 14651853]
- Iars2 (located in mitochondrion (part of liver)) [high throughput direct assay: PMID 14651853]
- Iars2 (located in mitochondrion (part of metanephros)) [high throughput direct assay: PMID 14651853]
- Iars2 (located in mitochondrion) [high throughput direct assay: PMID 18614015]